menthol biosynthesis

Organisms with evidence: Mentha spicata, Mentha x piperita
Source: MetaCyc

Identifier: PWY-3061
Pathway class: Monoterpenoid Biosynthesis
Linked pathways: geranyl diphosphate -> geranyl diphosphate biosynthesis; delta -> 3 -> -isopentenyl-pp -> methylerythritol phosphate pathway I
Expected taxonomic range: Lamiaceae
References: PMID 15542490

Summary:
Monoterpenoids, the main volatile components in essential oils, have been used historically in the food, perfume and pharmaceutical industries because of their culinary, fragrance and antimicrobial properties. Commercially, menthol is one of the most valuable monoterpenes. The essential oils of the genus Mentha (mint) occurs in the peltate glandular trichomes. The monoterpene constituents of the essential oils of mint are distinguished by the position of oxygenation on the p-menthane ring [Lawrence81]. Of the agronomically important mints, peppermint (M. piperita L.) produces almost exclusively monoterpenes bearing an oxygen function at position C-3 such as menthol (responsible for the cooling sensation of peppermint), whereas spearmint types such as native spearmint (Mentha spicata) and Scotch spearmint (M. gentilis var cardiaca) produce almost exclusively monoterpenes bearing an oxygen function at position C-6, typified by carvone (responsible for the typical spearmint note).

The biosynthesis of p-menthane monoterpenes in Mentha species proceeds from geranyl pyrophosphate via the cyclic olefin limonene. Biosynthetic investigations have demonstrated that regiospecificity is established very early on the monoterpene biosynthesis pathways in which (-)-4S-limonene, the common precursor of both oxygenated series, undergoes cytochrome P450-mediated hydroxylation at C-3 to yield (-)-trans-isopiperitenol or at C-6 to afford (-)-trans-carveol. The remaining enzymatic machinery responsible for the subsequent redox transformations of isopiperitenol to menthol is present in both peppermint and spearmint species; however, carveol is a poor substrate for these reactions, with the consequence that only the dehydrogenation product, carvone, accumulates in spearmint types [Croteau91]. Typically, superior oils of peppermint contain high quantities of menthol, moderate amounts of menthone and low levels of pulegone and menthofurane (both of which are undesirable for their hepatotoxicity in humans).

In the final reductive step of the menthol biosynthesis pathway, (-)-menthone and (+)-isomenthone are reduced to (-)-menthol and (+)-neoisomenthol, respectively, by MMR and to (+)-neomenthol and (+)-isomenthol by MNR; the latter three monoterpenol isomers are minor constituents of peppermint oil.

Reaction steps:
1. geranyl diphosphate => (4S)-limonene + diphosphate (EC 4.2.3.16; 4.2.3.16-RXN)
   enzyme: limonene synthase [Abies grandis], encoded by g-cam (Q948Z0), g-βphe (Q9M7D1), f-γhum (O64405), f-δsel1 (O64404), g-teo (Q9M7D0), g-pin2 (Q9M7C9)
   enzyme: limonene synthase, gene not recorded (protein (4S)-limonene synthase)
   enzyme: (-)-(4S)-limonene synthase [Abies grandis], encoded by g-lim1 (O22340)
   enzyme: limonene synthase [Arabidopsis thaliana], encoded by TPS10 (At2g24210)
   enzyme: (4S)-limonene synthase [Ocimum basilicum], encoded by FES (Q5SBP2)
   enzyme: limonene synthase [Mentha spicata], encoded by LC (Q40322)
   enzyme: limonene synthase [Picea abies], encoded by TPS-Lim (Q675L1), TPS-Car (Q84SM8)
   enzyme: (-)-(4S)-limonene synthase [Picea abies], encoded by TPS-Pin (Q675L3)
   enzyme: (-)-(4S)-limonene synthase [Arabidopsis thaliana], encoded by TPS-Cin
2. (4S)-limonene + a reduced [NADPH-hemoprotein reductase] + oxygen => (-)-trans-isopiperitenol + an oxidized [NADPH-hemoprotein reductase] + H2O (EC 1.14.14.99; --LIMONENE-3-MONOOXYGENASE-RXN)
   enzyme: (-)-limonene-3-hydroxylase [Mentha x piperita], encoded by CYP71D13 (Q9XHE7), CYP71D15 (Q9XHE6)
   enzyme: (-)-limonene 3-hydroxylase [Perilla frutescens], encoded by GI:289466125 (D4N1M3)
3. (-)-trans-isopiperitenol + NAD+ => (-)-isopiperitenone + NADH + H+ (EC 1.1.1.223; ISOPIPERITENOL-DEHYDROGENASE-RXN)
   enzyme: (-)-isopiperitenol dehydrogenase, gene not recorded
   enzyme: (-)-isopiperitenol dehydrogenase [Mentha x piperita], encoded by ISPD
4. (-)-isopiperitenone + NADPH + H+ => (+)-cis-isopulegone + NADP+ (EC 1.3.1.82; RXN-5161)
   enzyme: (-)-isopiperitenone reductase [Mentha x piperita], encoded by ISPR (Q6WAU1)
5. (+)-cis-isopulegone <=> (+)-pulegone (EC 5.3.3.-; RXN-5162)
   no enzyme is linked to this step in the database
6. (+)-pulegone + NADPH + H+ => (-)-menthone + NADP+ (EC 1.3.1.81; RXN-5163)
   enzyme: (-)-menthone:NADP+ oxidoreductase [Mentha x piperita], encoded by PR (Q6WAU0); located in cytoplasm
7. H+ + NADPH + (-)-menthone => NADP+ + (+)-neomenthol (EC 1.1.1.208; +-NEOMENTHOL-DEHYDROGENASE-RXN)
   enzyme: (+)-neomenthol:NADP+ oxidoreductase [Mentha x piperita], encoded by MMR (Q5CAF4), MNR (Q5CAF5)
   enzyme: (+)-neomenthol dehydrogenase [Arabidopsis thaliana], encoded by SDR1 (At3g61220); located in cytosol
8. H+ + (-)-menthone + NADPH => NADP+ + (-)-menthol (EC 1.1.1.207; --MENTHOL-DEHYDROGENASE-RXN)
   enzyme: (-)-menthol dehydrogenase [Arabidopsis thaliana], encoded by SDR1 (At3g61220); located in cytosol
   enzyme: (-)-menthol:NADP+ oxidoreductase [Mentha x piperita], encoded by MMR (Q5CAF4), MNR (Q5CAF5)
   follows step 6
9. (+)-pulegone + NADPH + H+ => (+)-isomenthone + NADP+ (EC 1.3.1.81; RXN-5164)
   enzyme: (+)-isomenthone:NADP+ oxidoreductase [Mentha x piperita], encoded by PR (Q6WAU0); located in cytoplasm
   follows step 5
10. H+ + (+)-isomenthone + NADPH => (+)-neoisomenthol + NADP+ (RXN-5166)
   enzyme: (+)-neoisomenthol:NADP+ oxidoreductase [Mentha x piperita], encoded by MNR (Q5CAF5), MMR (Q5CAF4)
11. H+ + (+)-isomenthone + NADPH => (+)-isomenthol + NADP+ (RXN-5165)
   enzyme: (+)-isomenthol:NADP+ oxidoreductase [Mentha x piperita], encoded by MMR (Q5CAF4), MNR (Q5CAF5)
   follows step 9
12. (+)-pulegone + a reduced [NADPH-hemoprotein reductase] + oxygen => (+)-menthofuran + an oxidized [NADPH-hemoprotein reductase] + 2 H2O (EC 1.14.14.143; 1.14.13.104-RXN)
   enzyme: (+)-menthofuran synthase [Mentha x piperita], encoded by MFS (Q947B7)
   follows step 5

Genes (24): g-cam, g-βphe, g-lim1, TPS10, f-γhum, FES, f-δsel1, LC, g-teo, TPS-Lim, TPS-Pin, g-pin2, TPS-Car, TPS-Cin, CYP71D13, GI:289466125, CYP71D15, ISPD, ISPR, PR, MMR, MNR, SDR1, MFS
